MNXR169016: reaction in the MetaNetX namespace

Reaction: reduced [NADPH--hemoprotein reductase] + O2 + dehydroepiandrosterone 3-sulfate = oxidized [NADPH--hemoprotein reductase] + 16alpha-hydroxydehydroepiandrosterone 3-sulfate + H2O
Not balanced or not checked.

The same reaction in each source database:
- Rhea 47224: dehydroepiandrosterone 3-sulfate + reduced [NADPH--hemoprotein reductase] + O2 = 16alpha-hydroxydehydroepiandrosterone 3-sulfate + oxidized [NADPH--hemoprotein reductase] + H2O + H(+)
